A compound

Properties:
  Formula: C7H9NO4
  Exact mass: 171.0532
  Mol weight: 171.15

Reactions:
  this compound + NAD+ + H2O <=> (2S,4S)-4-Hydroxy-2,3,4,5-tetrahydrodipicolinate + NADH + H+ (R04198, EC 1.17.1.8)
  this compound + NADP+ + H2O <=> (2S,4S)-4-Hydroxy-2,3,4,5-tetrahydrodipicolinate + NADPH + H+ (R04199, EC 1.17.1.8)
  L-2-Amino-6-oxoheptanedioate <=> this compound + H2O (R04336)
  this compound + Acetyl-CoA + H2O <=> N-Acetyl-L-2-amino-6-oxopimelate + CoA (R04364, EC 2.3.1.89, 2.3.1.-)
  Succinyl-CoA + this compound + H2O <=> CoA + N-Succinyl-2-L-amino-6-oxoheptanedioate (R04365, EC 2.3.1.117)
  LL-2,6-Diaminoheptanedioate + 2-Oxoglutarate <=> this compound + L-Glutamate + H2O (R07613, EC 2.6.1.83)

Pathways:
  Monobactam biosynthesis (map00261)
  Lysine biosynthesis (map00300)
  Metabolic pathways (map01100)
  Biosynthesis of secondary metabolites (map01110)
  Microbial metabolism in diverse environments (map01120)
  Biosynthesis of amino acids (map01230)

Modules:
  Lysine biosynthesis, succinyl-DAP pathway, aspartate => lysine (M00016)
  Lysine biosynthesis, acetyl-DAP pathway, aspartate => lysine (M00525)
  Lysine biosynthesis, DAP dehydrogenase pathway, aspartate => lysine (M00526)
  Lysine biosynthesis, DAP aminotransferase pathway, aspartate => lysine (M00527)

The compound described above: 2,3,4,5-Tetrahydrodipicolinate
KEGG compound C03972
Also called: Delta1-Piperidine-2,6-dicarboxylate; L-2,3,4,5-Tetrahydrodipicolinate; (S)-2,3,4,5-Tetrahydropyridine-2,6-dicarboxylate

Cross-references:
  PubChem: 6692
  ChEBI: 16845 864
  KNApSAcK: C00007502
  NIKKAJI: J603.133A
